egl-32 (WB:WBGene00001198)
GO-CAM causal activity model. Organism: Caenorhabditis elegans.

Annotated activities:
- WBGene00001198 acts causally upstream of or within transforming growth factor beta receptor signaling pathway [genetic interaction: PMID 10978280]
- WBGene00001198 acts causally upstream of or within egg-laying behavior [mutant phenotype: PMID 17472754]
- WBGene00001198 acts causally upstream of or within sensory perception of chemical stimulus [mutant phenotype: PMID 10978280]